# sulfur reductase FeS subunit
KEGG ortholog K17220
Symbol: sreB

## Reactions catalysed
  Sulfur + Reduced acceptor <=> Hydrogen sulfide + Acceptor (R03533)

## Pathways
  Sulfur metabolism (map00920)
  Metabolic pathways (map01100)
  Microbial metabolism in diverse environments (map01120)
  Sulfur cycle (map01320)

## Modules
  Sulfur reduction, sulfur => sulfide (M00986)

## Cross-references
  COG: COG0437

## References
  Laska S et al. Membrane-bound hydrogenase and sulfur reductase of the hyperthermophilic and acidophilic archaeon Acidianus ambivalens. Microbiology 149:2357-71 (2003) doi:10.1099/mic.0.26455-0
